# Chorismate synthase (gene AROC, UniProt Q1JHJ1, HMDBP12942); also called CS, 5-enolpyruvylshikimate-3-phosphate phospholyase

Organism: Streptococcus pyogenes MGAS10270
EC: 4.2.3.5
Specific function: Catalyzes the anti-1,4-elimination of the C-3 phosphate and the C-6 proR hydrogen from 5-enolpyruvylshikimate-3-phosphate (EPSP) to yield chorismate, which is the branch point compound that serves as the starting substrate for the three terminal pathways of aromatic amino acid biosynthesis. This reaction introduces a second double bond into the aromatic ring system.
Domains: Chorismate_synt (PF01264)

## Pathways
Biosynthesis of amino acids (map01230); Biosynthesis of secondary metabolites (map01110); chorismate biosynthesis; Phenylalanine, tyrosine and tryptophan biosynthesis (map00400)

## Associated metabolites
D-Erythrose

## Gene Ontology
Biological process: cellular amino acid biosynthetic process; aromatic amino acid family biosynthetic process; chorismate biosynthetic process
Molecular function: chorismate synthase activity

## References
PMID 16636287